Regulatory Networks Controlling Vascular Development.Models of the regulatory networks incorporated within two mathematical models of vascular development
The Yin-Yang of Hormones: Cytokinin and Auxin Interactions in Plant Development. G. Eric Schaller, et al. Plant Cell. 2015 Jan;27(1):44-63. PMC4330578, F4

Regulatory Networks Controlling Vascular Development.Models of the regulatory networks incorporated within two mathematical models of vascular development. Solid lines show activation or repression of targets. One key difference between these two models is the way in which cytokinin modulates PIN activity. In the model of vascular patterning by , PIN7 transcription is promoted by cytokinin response. In the model of vascular tissue formation by , cytokinin inhibits the localization of PIN on the membrane independently of cytokinin response. Furthermore, in this model, there is an additional regulation on PIN polarity whereby auxin in neighboring cells polarizes auxin toward the membrane. In both models, the PINs transport auxin out of the cell and therefore reduce auxin concentration within the cell (dashed lines) and auxin inhibits cytokinin response (either through AHP6 or other as yet unidentified components). The regulation of cytokinin synthesis by auxin (via ARF5, TMO5, LHW, and LOG4) is a linear pathway, and as such De Rybel et al. didn’t model the components individually. However, the complete pathway is shown alongside in blue, so that the reader can see how these components are included within the regulatory network.
